A biosynthetic gene cluster
Organism: Claviceps purpurea 20.1 (NCBI taxon 1111077)
Biosynthetic class: NRPS, Type I
Locus: CAGA01000011.1, positions 360607-384390
Annotation: completeness unknown, quality questionable.

Genes, in cluster order
- tcpZ (CPUR_02671, CCE28980.1; 368 aa, + strand): zinc finger transcription factor
- tcpN (CPUR_02672, CCE28981.1; 281 aa, + strand): methyltransferase
- tcpJ (CPUR_02673, CCE28982.1; 425 aa, + strand): dipeptidase
- tcpK (CPUR_02674, CCE28983.1; 222 aa, - strand): glutamyltransferase
- tcpA (CPUR_02675, CCE28984.1; 542 aa, + strand): transporter. predicted role: transport
- tcpG (CPUR_02676, CCE28985.1; 249 aa, + strand): glutathione S-transferase. predicted role: biosynthetic, additional; domains GST_N_3, GST_C
- tcpC (CPUR_02677, CCE28986.1; 505 aa, - strand): cytochrome P450 monooxygenase. predicted role: biosynthetic, additional; domains p450
- tcpD (CPUR_02678, CCE28987.1; 444 aa, - strand): prenyl transferase. predicted role: biosynthetic; domains dmat
- tcpG (CPUR_02679, CCE28988.1; 425 aa, + strand): aminotransferase. predicted role: biosynthetic, additional; domain order Aminotran_1_2
- tcpP (CPUR_02680, CCE28989.1; 2049 aa, - strand): nonribosomal peptide synthetase. predicted role: biosynthetic; domain order AMP-binding - PP-binding - Condensation_DCL - AMP-binding - PP-binding - Condensation_LCL
- tcpT (CPUR_02681, CCE28990.1; 321 aa, - strand): oxidoreductase. predicted role: biosynthetic, additional; domains Pyr_redox_2

References: PMID 27390873

This cluster makes dithioclapurine, trithioclapurine, tetrathioclapurine (MIBiG BGC0001365).

Compounds
- dithioclapurine: C16H18N2O3S2, 350.0800 Da; SMILES C/C(=C\COC1C=CC(C[C@]23C(=O)N[C@H](SS2)C(=O)N3)=CC=1)/C; structure evidence: MS/MS [PMID 27390873]
- trithioclapurine: C16H18N2O3S3, 382.0500 Da; SMILES C/C(=C\COC1C=CC(C[C@]23C(=O)N[C@H](SSS2)C(=O)N3)=CC=1)/C; structure evidence: MS/MS [PMID 27390873]
- tetrathioclapurine: C16H18N2O3S4, 414.0200 Da; SMILES C/C(=C\COC1C=CC(C[C@]23C(=O)N[C@H](SSSS2)C(=O)N3)=CC=1)/C; structure evidence: MS/MS [PMID 27390873]